A human signalling or metabolic network element (an asterisk marks a variant)

## Definition
EspT -> RAC1 -> (WASF2+ABI1) -> ARP2/3 -> (ACTB,ACTG1)

## Steps
(1) EspT (espT) activates RAC1.
(2) RAC1 activates (WASF2+ABI1).
(3) (WASF2+ABI1) activates ARP2/3 (ACTR2+ACTR3+ARPC1A+ARPC1B+ARPC2+ARPC3+ARPC4+ARPC5+ARPC5L).
(4) ARP2/3 activates (ACTB,ACTG1).

## Perturbants
  K23651 (EspT)  espT; T3SS secreted effector EspT

## Genes
  RAC1; Rac family small GTPase 1 (GeneID 5879)
  WASF2; WASP family member 2 (GeneID 10163)
  ABI1; abl interactor 1 (GeneID 10006)
  ACTR2; actin related protein 2 (GeneID 10097)
  ACTR3; actin related protein 3 (GeneID 10096)
  ARPC1A; actin related protein 2/3 complex subunit 1A (GeneID 10552)
  ARPC1B; actin related protein 2/3 complex subunit 1B (GeneID 10095)
  ARPC2; actin related protein 2/3 complex subunit 2 (GeneID 10109)
  ARPC3; actin related protein 2/3 complex subunit 3 (GeneID 10094)
  ARPC4; actin related protein 2/3 complex subunit 4 (GeneID 10093)
  ARPC5; actin related protein 2/3 complex subunit 5 (GeneID 10092)
  ARPC5L; actin related protein 2/3 complex subunit 5 like (GeneID 81873)
  ACTB; actin beta (GeneID 60)
  ACTG1; actin gamma 1 (GeneID 71)

The network described above: Escherichia EspT to RAC signaling pathway
KEGG network element N01086, Homo sapiens
Type: Pathogen

## Network maps
  Pathogenic Escherichia coli (nt06180)

## Pathways
  Pathogenic Escherichia coli infection (hsa05130)

## Diseases
  Enterohemorrhagic Escherichia coli (EHEC) infection (H00277)
  Enteropathogenic Escherichia coli (EPEC) infection (H00278)

## References
  Bulgin R et al. The T3SS effector EspT defines a new category of invasive enteropathogenic E. coli (EPEC) which form intracellular actin pedestals. PLoS Pathog 5:e1000683 (2009) doi:10.1371/journal.ppat.1000683
